Caption: Pentose phosphate pathway from the KEGG database. Part of the pathway map shown as (a) KEGG reference image, and (b) KGML representation (see also Figure ).
Paper: Conversion of KEGG metabolic pathways to SBGN maps including automatic layout. Tobias Czauderna, et al. BMC Bioinformatics. 2013;14:250-250. PMC3765910, F2
Pathway figure: Pentose phosphate pathway from the KEGG database
